TrpR regulon
Haemophilus influenzae Rd KW20, RegPrecise 3

Biological process: Tryptophan biosynthesis
Effector: Tryptophan
Regulator family: TrpR
Regulator locus tag: HI0830
Regulog: TrpR - Pasteurellales
Regulator type: Transcription factor
Regulation mode: repressor
Size: 11 genes in 5 operons
Method: comparative genomics reconstruction; positions are relative to the first gene's start codon

Regulated operons:
Operon trpR
  Site: TGCACTAGTTTAATAGTGTA at -36 (score 6.7)
  trpR (HI0830): trp operon repressor
Operon mtr
  Site: TGTACTACTATAATAGTGCA at -41 (score 6.5)
  mtr (HI0287): Tryptophan-specific transport protein
Operon COG4221-trpB-trpA
  Site: TGTACTACTTTAATAGTACA at -46 (score 6.5)
  COG4221 (HI1430): Short-chain alcohol dehydrogenase of unknown specificity
  trpB (HI1431): Tryptophan synthase beta chain (EC 4.2.1.20)
  trpA (HI1432): Tryptophan synthase alpha chain (EC 4.2.1.20)
Operon trpE-trpG-HI1388.1-trpD-trpC
  Site: TGCACTAGTTTAATAGTACA at -45 (score 6.8)
  trpE (HI1387): Anthranilate synthase, aminase component (EC 4.1.3.27)
  trpG (HI1388): Anthranilate synthase, amidotransferase component (EC 4.1.3.27)
  HI1388.1: hypothetical protein
  trpD (HI1389): Anthranilate phosphoribosyltransferase (EC 2.4.2.18)
  trpC (HI1389.1): Indole-3-glycerol phosphate synthase (EC 4.1.1.48) / Phosphoribosylanthranilate isomerase (EC 5.3.1.24)
Operon aroG
  Site: CGAACTAGTTTACTAGTACA at -81 (score 6.2)
  aroG (HI1547): 2-keto-3-deoxy-D-arabino-heptulosonate-7-phosphate synthase (EC 2.5.1.54)
